Organism: Streptococcus pyogenes serotype M3 (strain SSI-1)

Sub-pathway: glycine from L-serine
Step 1 of 1: Serine hydroxymethyltransferase, gene glyA (SPs1002), UniProt P0DF71, EC 2.1.2.1
  (6R)-5,10-methylene-5,6,7,8-tetrahydrofolate + glycine + H2O = (6S)-5,6,7,8-tetrahydrofolate + L-serine [RHEA:15481]
  Cofactors: pyridoxal 5'-phosphate
  Location: Cytoplasm
  Evidence for the pathway: by sequence model

Pathway: glycine biosynthesis (amino-acid biosynthesis) in Streptococcus pyogenes serotype M3 (strain SSI-1).
